# NFU1
Organism: Homo sapiens
Identifier: Q9UMS0
Protein name: NFU1 iron-sulfur cluster scaffold homolog, mitochondrial

Regulation collected from pathway and interaction resources:
EPM2A (Laforin) inhibits NFU1 [DEPOD, HPRD, Lit-BM-17, Wang; PMID 12915448]
EPM2A (Laforin, isoform 9) inhibits NFU1 [DEPOD, HPRD, Lit-BM-17, Wang; PMID 12915448]
Binding partners, no direction known: HIRA [HPRD, MPPI; PMID 11342215]; NOA1 [HPRD, SPIKE; PMID 16169070, 17145710]; TFIP11 [HuRI, IntAct; PMID 25416956, 32296183]

Intercellular roles and location: intracellular